Pentose phosphate pathway in Homo sapiens (Human)

Class: Carbohydrate degradation

Member: Transketolase, gene TKT, UniProt P29401, EC 2.2.1.1
  D-sedoheptulose 7-phosphate + D-glyceraldehyde 3-phosphate = aldehydo-D-ribose 5-phosphate + D-xylulose 5-phosphate [RHEA:10508] PMID:20667822, PMID:27259054, PMID:31534226
  Cofactors: Mg(2+), Ca(2+), Mn(2+), Co(2+), thiamine diphosphate
  Regulation: In contrast to E.coli transketolase, human transketolase is not inhibited by 2'-methoxy-thiamine diphosphate.
  Evidence for the pathway: curator inference

Sub-pathway: D-ribose 5-phosphate from D-ribulose 5-phosphate (non-oxidative stage)
Step 1 of 1: Ribose-5-phosphate isomerase, gene RPIA, UniProt P49247, EC 5.3.1.6
  aldehydo-D-ribose 5-phosphate <=> D-ribulose 5-phosphate [RHEA:14657] PMID:14988808
  Function: Catalyzes the reversible conversion of ribose-5-phosphate to ribulose 5-phosphate and participates in the first step of the non-oxidative branch of the pentose phosphate pathway.
  Evidence for the pathway: experimental (PMID:14988808)

Sub-pathway: D-glyceraldehyde 3-phosphate and beta-D-fructose 6-phosphate from D-ribose 5-phosphate and D-xylulose 5-phosphate (non-oxidative stage)
Step 2 of 3: Transaldolase, gene TALDO1, UniProt P37837, EC 2.2.1.2
  D-sedoheptulose 7-phosphate + D-glyceraldehyde 3-phosphate <=> D-erythrose 4-phosphate + beta-D-fructose 6-phosphate [RHEA:17053] PMID:18687684, PMID:8955144
  Location: [Isoform 1]: Nucleus. Cytoplasm. [Isoform 2]: Cytoplasm
  Function: Catalyzes the rate-limiting step of the non-oxidative phase in the pentose phosphate pathway. Catalyzes the reversible conversion of sedoheptulose-7-phosphate and D-glyceraldehyde 3-phosphate into erythrose-4-phosphate and beta-D-fructose 6-phosphate (PubMed:18687684, PubMed:8955144). Not only acts as a pentose phosphate pathway enzyme, but also affects other metabolite pathways by altering its subcellular localization between the nucleus and the cytoplasm (By similarity).
  Evidence for the pathway: by similarity

Sub-pathway: D-ribulose 5-phosphate from D-glucose 6-phosphate (oxidative stage)
Member: GDH/6PGL endoplasmic bifunctional protein, gene H6PD, UniProt O95479, EC 1.1.1.47, 1.1.1.363, 3.1.1.31
  D-glucose 6-phosphate + NADP(+) => 6-phospho-D-glucono-1,5-lactone + NADPH + H(+) [RHEA:15841] PMID:18628520, PMID:23132696
  D-glucose 6-phosphate + NAD(+) => 6-phospho-D-glucono-1,5-lactone + NADH + H(+) [RHEA:38215]
  6-phospho-D-glucono-1,5-lactone + H2O => 6-phospho-D-gluconate + H(+) [RHEA:12556]
  2-deoxy-D-glucose 6-phosphate + NAD(+) => 2-deoxy-6-phospho-D-glucono-1,5-lactone + NADH + H(+) [RHEA:62064]
  2-deoxy-D-glucose 6-phosphate + NADP(+) => 2-deoxy-6-phospho-D-glucono-1,5-lactone + NADPH + H(+) [RHEA:62068]
  D-galactose 6-phosphate + NADP(+) => 6-phospho-D-galactono-1,5-lactone + NADPH + H(+) [RHEA:62072] PMID:12858176
  D-galactose 6-phosphate + NAD(+) => 6-phospho-D-galactono-1,5-lactone + NADH + H(+) [RHEA:62076]
  D-glucosamine 6-phosphate + NADP(+) => 2-amino-2-deoxy-6-phospho-D-glucono-1,5-lactone + NADPH + 2 H(+) [RHEA:62088]
  D-glucose + NAD(+) => D-glucono-1,5-lactone + NADH + H(+) [RHEA:14293]
  D-glucose + NADP(+) => D-glucono-1,5-lactone + NADPH + H(+) [RHEA:14405]
  D-glucose 6-sulfate + NADP(+) => 6-sulfo-D-glucono-1,5-lactone + NADPH + H(+) [RHEA:62080]
  Location: Endoplasmic reticulum lumen
  Function: Bifunctional enzyme localized in the lumen of the endoplasmic reticulum that catalyzes the first two steps of the oxidative branch of the pentose phosphate pathway/shunt, an alternative to glycolysis and a major source of reducing power and metabolic intermediates for biosynthetic processes (By similarity). Has a hexose-6-phosphate dehydrogenase activity, with broad substrate specificity compared to glucose-6-phosphate 1-dehydrogenase/G6PD, and catalyzes the first step of the pentose phosphate pathway (PubMed:12858176, PubMed:18628520, PubMed:23132696). In addition, acts as a 6-phosphogluconolactonase and catalyzes the second step of the pentose phosphate pathway (By similarity). May have a dehydrogenase activity for alternative substrates including glucosamine 6-phosphate and glucose 6-sulfate (By similarity). The main function of this enzyme is to provide reducing equivalents such as NADPH to maintain the adequate levels of reductive cofactors in the oxidizing environment of the endoplasmic reticulum (PubMed:12858176, PubMed:18628520, PubMed:23132696). By producing NADPH that is needed by reductases of the lumen of the endoplasmic reticulum like corticosteroid 11-beta-dehydrogenase isozyme 1/HSD11B1, indirectly regulates their activity (PubMed:18628520).
  Evidence for the pathway: by similarity
Step 1 of 3: Glucose-6-phosphate 1-dehydrogenase, gene G6PD, UniProt P11413, EC 1.-.-.-, 1.1.1.49
  D-glucose 6-phosphate + NADP(+) => 6-phospho-D-glucono-1,5-lactone + NADPH + H(+) [RHEA:15841] PMID:15858258, PMID:24769394, PMID:26479991, PMID:35122041, PMID:38066190, PMID:743300
  NAADP(+) + D-glucose 6-phosphate = NAADPH + 6-phospho-D-glucono-1,5-lactone + H(+) [RHEA:86243] PMID:34784249
  Location: Cytoplasm, cytosol. Membrane; Peripheral membrane protein
  Evidence for the pathway: experimental (PMID:15858258, PMID:24769394, PMID:26479991, PMID:743300)
Step 1 of 3: GDH/6PGL endoplasmic bifunctional protein, gene H6PD, UniProt O95479, EC 1.1.1.47, 1.1.1.363, 3.1.1.31
  D-glucose 6-phosphate + NADP(+) => 6-phospho-D-glucono-1,5-lactone + NADPH + H(+) [RHEA:15841] PMID:18628520, PMID:23132696
  D-glucose 6-phosphate + NAD(+) => 6-phospho-D-glucono-1,5-lactone + NADH + H(+) [RHEA:38215]
  6-phospho-D-glucono-1,5-lactone + H2O => 6-phospho-D-gluconate + H(+) [RHEA:12556]
  2-deoxy-D-glucose 6-phosphate + NAD(+) => 2-deoxy-6-phospho-D-glucono-1,5-lactone + NADH + H(+) [RHEA:62064]
  2-deoxy-D-glucose 6-phosphate + NADP(+) => 2-deoxy-6-phospho-D-glucono-1,5-lactone + NADPH + H(+) [RHEA:62068]
  D-galactose 6-phosphate + NADP(+) => 6-phospho-D-galactono-1,5-lactone + NADPH + H(+) [RHEA:62072] PMID:12858176
  D-galactose 6-phosphate + NAD(+) => 6-phospho-D-galactono-1,5-lactone + NADH + H(+) [RHEA:62076]
  D-glucosamine 6-phosphate + NADP(+) => 2-amino-2-deoxy-6-phospho-D-glucono-1,5-lactone + NADPH + 2 H(+) [RHEA:62088]
  D-glucose + NAD(+) => D-glucono-1,5-lactone + NADH + H(+) [RHEA:14293]
  D-glucose + NADP(+) => D-glucono-1,5-lactone + NADPH + H(+) [RHEA:14405]
  D-glucose 6-sulfate + NADP(+) => 6-sulfo-D-glucono-1,5-lactone + NADPH + H(+) [RHEA:62080]
  Location: Endoplasmic reticulum lumen
  Evidence for the pathway: experimental (PMID:12858176, PMID:18628520, PMID:23132696)
Step 2 of 3: GDH/6PGL endoplasmic bifunctional protein, gene H6PD, UniProt O95479, EC 1.1.1.47, 1.1.1.363, 3.1.1.31
  D-glucose 6-phosphate + NADP(+) => 6-phospho-D-glucono-1,5-lactone + NADPH + H(+) [RHEA:15841] PMID:18628520, PMID:23132696
  D-glucose 6-phosphate + NAD(+) => 6-phospho-D-glucono-1,5-lactone + NADH + H(+) [RHEA:38215]
  6-phospho-D-glucono-1,5-lactone + H2O => 6-phospho-D-gluconate + H(+) [RHEA:12556]
  2-deoxy-D-glucose 6-phosphate + NAD(+) => 2-deoxy-6-phospho-D-glucono-1,5-lactone + NADH + H(+) [RHEA:62064]
  2-deoxy-D-glucose 6-phosphate + NADP(+) => 2-deoxy-6-phospho-D-glucono-1,5-lactone + NADPH + H(+) [RHEA:62068]
  D-galactose 6-phosphate + NADP(+) => 6-phospho-D-galactono-1,5-lactone + NADPH + H(+) [RHEA:62072] PMID:12858176
  D-galactose 6-phosphate + NAD(+) => 6-phospho-D-galactono-1,5-lactone + NADH + H(+) [RHEA:62076]
  D-glucosamine 6-phosphate + NADP(+) => 2-amino-2-deoxy-6-phospho-D-glucono-1,5-lactone + NADPH + 2 H(+) [RHEA:62088]
  D-glucose + NAD(+) => D-glucono-1,5-lactone + NADH + H(+) [RHEA:14293]
  D-glucose + NADP(+) => D-glucono-1,5-lactone + NADPH + H(+) [RHEA:14405]
  D-glucose 6-sulfate + NADP(+) => 6-sulfo-D-glucono-1,5-lactone + NADPH + H(+) [RHEA:62080]
  Location: Endoplasmic reticulum lumen
  Evidence for the pathway: by similarity
Step 2 of 3: 6-phosphogluconolactonase, gene PGLS, UniProt O95336, EC 3.1.1.31
  6-phospho-D-glucono-1,5-lactone + H2O = 6-phospho-D-gluconate + H(+) [RHEA:12556] PMID:10518023
  Location: Cytoplasm
  Function: Hydrolysis of 6-phosphogluconolactone to 6-phosphogluconate.
  Evidence for the pathway: experimental (PMID:10518023)
Step 3 of 3: 6-phosphogluconate dehydrogenase, decarboxylating, gene PGD, UniProt P52209, EC 1.1.1.44
  6-phospho-D-gluconate + NADP(+) => D-ribulose 5-phosphate + CO2 + NADPH [RHEA:10116] PMID:23153533, PMID:3965621
  Regulation: Inhibited by (2R)-3-phosphoglycerate.
  Location: Cytoplasm
  Function: Catalyzes the oxidative decarboxylation of 6-phosphogluconate to ribulose 5-phosphate and CO(2), with concomitant reduction of NADP to NADPH.
